PFDN4 (prefoldin subunit 4)
Signalling relations curated in SPIKE. Organism: Homo sapiens.

- Interacts with: EIF1B (Y2H) [PMID 17145710]; MAP3K3 (Y2H) [PMID 14743216, 17145710]